Signed pathway graph from Reactome. Organism: Homo sapiens.

ATP activates or gives rise to (+) IRF3; ADP
IRF3 activates or gives rise to (+) IRF3; ADP
IRF3-P:IRF3-P is a complex of IRF3
TBK1 activates or gives rise to (+) ADP
TRAM:activated TLR4 is a complex of TICAM2, LPS bound to the signal-competent TLR4 complex
TRIF:TRAM:activated TLR4 is a complex of RIP1:TRIF:TRAM:activated TLR4, TRAM:activated TLR4, TICAM1
TRIF:TRAM:activated TLR4 activates or gives rise to (+) ADP
RIP1:TRIF:TRAM:activated TLR4 is a complex of RIPK1, TRIF:TRAM:activated TLR4
RIPK1 is released or formed from RIP1:TRIF:TRAM:activated TLR4

Genes (6): IRF3, RIPK1, TBK1, TICAM1, TICAM2, TLR4

Pathway: TRAM Cascade